Cephalosporin C biosynthesis in Penicillium rubens (strain ATCC 28089 / DSM 1075 / NRRL 1951 / Wisconsin 54-1255) (Penicillium chrysogenum)

Class: Antibiotic biosynthesis

Member: Acyl-CoA ligase, gene aclA, UniProt B6HQT0, EC 6.2.1.-, 6.2.1.14, 6.2.1.2
  a medium-chain fatty acid + ATP + CoA => a medium-chain fatty acyl-CoA + AMP + diphosphate [RHEA:48340] PMID:19833221
  (E)-cinnamate + ATP + CoA => (E)-cinnamoyl-CoA + AMP + diphosphate [RHEA:64788] PMID:19833221
  decanoate + ATP + CoA => decanoyl-CoA + AMP + diphosphate [RHEA:33627] PMID:19833221
  heptanedioate + ATP + CoA => 6-carboxyhexanoyl-CoA + AMP + diphosphate [RHEA:14781] PMID:19833221
  Cofactors: Mg(2+)
  Location: Cytoplasmic vesicle lumen
  Evidence for the pathway: experimental (PMID:19833221)
